phenylacetyl-CoA hydrolase
Rhea reaction RHEA:15337

Enzyme classification: EC 3.1.2.25, phenylacetyl-CoA hydrolase
Equation: phenylglyoxylyl-CoA + H2O = phenylglyoxylate + CoA + H(+)
Participants:
- phenylglyoxylyl-CoA [phenylglyoxylyl-CoA(4−)]: CHEBI:58811; formula C29H36N7O18P3S, charge -4; SMILES CC(C)(COP(=O)([O-])OP(=O)([O-])OC[C@H]1O[C@@H](n2cnc3c(N)ncnc32)[C@H](O)[C@@H]1OP(=O)([O-])[O-])[C@@H](O)C(=O)NCCC(=O)NCCSC(=O)C(=O)c1ccccc1
- H2O [water]: CHEBI:15377; formula H2O, charge 0; SMILES O
- phenylglyoxylate: CHEBI:36656; formula C8H5O3, charge -1; SMILES O=C([O-])C(=O)c1ccccc1
- CoA [coenzyme A(4−)]: CHEBI:57287; formula C21H32N7O16P3S, charge -4; SMILES CC(C)(COP(=O)([O-])OP(=O)([O-])OC[C@H]1O[C@@H](n2cnc3c(N)ncnc32)[C@H](O)[C@@H]1OP(=O)([O-])[O-])[C@@H](O)C(=O)NCCC(=O)NCCS
- H(+) [hydron]: CHEBI:15378; formula H, charge 1; SMILES [H+]
Reaction SMILES (left to right): CC(C)(COP(=O)([O-])OP(=O)([O-])OC[C@H]1O[C@@H](N2C=NC3=C2N=CN=C3N)[C@H](O)[C@@H]1OP(=O)([O-])[O-])[C@@H](O)C(=O)NCCC(=O)NCCSC(=O)C(=O)C1=CC=CC=C1.[H]O[H]>>O=C([O-])C(=O)C1=CC=CC=C1.CC(C)(COP(=O)([O-])OP(=O)([O-])OC[C@H]1O[C@@H](N2C=NC3=C2N=CN=C3N)[C@H](O)[C@@H]1OP(=O)([O-])[O-])[C@@H](O)C(=O)NCCC(=O)NCCS.[H+]
Status: approved, chemically balanced.
Gene Ontology function: GO:0033880 phenylacetyl-CoA hydrolase activity
Cross-references: MetaCyc 3.1.2.25-RXN; KEGG R07294
Specific form of: an acyl-CoA + H2O = a carboxylate + CoA + H(+) (RHEA:70423)

Literature: PMID:10336636, PMID:9575237
